Protoporphyrin-IX biosynthesis in Thermus thermophilus (strain ATCC BAA-163 / DSM 7039 / HB27)

Class: Porphyrin-containing compound metabolism

Sub-pathway: 5-aminolevulinate from L-glutamyl-tRNA(Glu)
Step 1 of 2: Glutamyl-tRNA reductase, gene hemA (TT_C1142), UniProt Q72IJ0, EC 1.2.1.70
  (S)-4-amino-5-oxopentanoate + tRNA(Glu) + NADP(+) = L-glutamyl-tRNA(Glu) + NADPH + H(+) [RHEA:12344]
  Function: Catalyzes the NADPH-dependent reduction of glutamyl-tRNA(Glu) to glutamate 1-semialdehyde (GSA).
  Evidence for the pathway: by sequence model
Step 2 of 2: Glutamate-1-semialdehyde 2,1-aminomutase, gene hemL (TT_C0564), UniProt Q72K83, EC 5.4.3.8
  (S)-4-amino-5-oxopentanoate = 5-aminolevulinate [RHEA:14265]
  Cofactors: pyridoxal 5'-phosphate
  Location: Cytoplasm
  Evidence for the pathway: by sequence model

Sub-pathway: coproporphyrinogen-III from 5-aminolevulinate
Step 2 of 4: Porphobilinogen deaminase, gene hemC (TT_C1638), UniProt Q72H57, EC 2.5.1.61
  4 porphobilinogen + H2O = hydroxymethylbilane + 4 NH4(+) [RHEA:13185]
  Cofactors: dipyrromethane
  Evidence for the pathway: by sequence model
Step 4 of 4: Uroporphyrinogen decarboxylase, gene hemE (TT_C0232), UniProt Q72L31, EC 4.1.1.37
  uroporphyrinogen III + 4 H(+) = coproporphyrinogen III + 4 CO2 [RHEA:19865]
  Location: Cytoplasm
  Evidence for the pathway: by sequence model
